Frizzled
Type: protein family
Organism: Homo sapiens
Identifier: SIGNOR-PF11
Members: FZD9, FZD6, FZD7, FZD5, FZD2, FZD8, FZD3, FZD4, FZD10, FZD1

Targets:
1. Frizzled (protein family) up-regulates the activity of CTNNB1 (indirect). PMID 18697834
2. Frizzled (protein family) up-regulates CTNNB1 (indirect). PMID 23209147
3. Frizzled (protein family) up-regulates DVL1 by binding. PMID 19279717
4. Frizzled (protein family) up-regulates the activity of DVL1 by binding. PMID 22944199
5. Frizzled (protein family) up-regulates the activity of GNAS by binding. PMID 22944199